iEKO11_1354: Glycine and Serine Metabolism
Organism: Escherichia coli KO11FL
14 reactions and 14 genes.

reaction | equation | compartment | EC | gene rule | PMID
D-serine dehydrogenase | NADP+ + D-Serine ⇌ 2-Aminomalonate semialdehyde + H+ + NADPH | cytosol | - | EKO11_2270 | -
L-serine dehydrogenase | NADP+ + L-Serine ⇌ 2-Aminomalonate semialdehyde + H+ + NADPH | cytosol | 1.1.1.276 | EKO11_2270 | -
Glycerate kinase | ATP + (R)-Glycerate → D-Glycerate 2-phosphate + ADP + H+ | cytosol | 2.7.1.31, 2.7.1.165 | EKO11_0595 | -
N-methyltryptophan oxidase | N-Methyltryptophan + H2O + O2 → Formaldehyde + Hydrogen peroxide + L-Tryptophan | cytosol | 1.5.3.2 | EKO11_2774 | -
Phosphoglycerate dehydrogenase | 3-Phospho-D-glycerate + NAD+ → 3-Phosphohydroxypyruvate + H+ + NADH | cytosol | 1.1.1.95 | EKO11_0819 | -
Phosphoserine transaminase | 3-Phosphohydroxypyruvate + L-Glutamate → 2-Oxoglutarate + O-Phospho-L-serine | cytosol | 2.6.1.52 | EKO11_2923 | -
Phosphoserine phosphatase (L-serine) | H2O + O-Phospho-L-serine → Phosphate + L-Serine | cytosol | 3.1.3.3 | EKO11_3926 | -
Glycine hydroxymethyltransferase, reversible | L-Serine + 5,6,7,8-Tetrahydrofolate ⇌ Glycine + H2O + 5,10-Methylenetetrahydrofolate | cytosol | 2.1.2.1 | EKO11_1182 | -
Glycine C-acetyltransferase | Acetyl-CoA + Glycine ⇌ L-2-Amino-3-oxobutanoate + CoA | cytosol | 2.3.1.29, 2.3.1.37 | EKO11_0103 | -
L-serine deaminase | L-Serine → Ammonium + Pyruvate | cytosol | 4.3.1.15, 4.3.1.19, 4.3.1.17 | EKO11_0971 or EKO11_1959 or EKO11_4641 | -
Phospho-L-serine phosphatase (periplasmic) | H2O + O-Phospho-L-serine → Phosphate + L-Serine | periplasm | 3.1.3.3 | EKO11_4265 | -
Sarcosine oxidase | H2O + O2 + Sarcosine → Formaldehyde + Glycine + Hydrogen peroxide | cytosol | 1.5.3.1 | EKO11_2774 | -
D-serine deaminase | D-Serine → Ammonium + Pyruvate | cytosol | 4.3.1.18 | EKO11_1352 | -
L-threonine dehydrogenase | NAD+ + L-Threonine → L-2-Amino-3-oxobutanoate + H+ + NADH | cytosol | 1.1.1.103 | EKO11_0104 | -

Genes: EKO11_2270, EKO11_1182, EKO11_0103, EKO11_0595, EKO11_2774, EKO11_0819, EKO11_2923, EKO11_3926, EKO11_4265, EKO11_1352, EKO11_0971, EKO11_1959, EKO11_4641, EKO11_0104